Curated chemical-gene interactions, Comparative Toxicogenomics Database
Organism: Azumapecten farreri

Effects on cell and tissue processes:
- [sodium arsenate affects carbohydrate metabolic process] which results in decreased abundance of the compound, in Gills (PMID 36459772)

Compound: blasticidin S (MeSH C004500)
